Transcription factor: BCL3 (BCL3 transcription coactivator)
Species: Homo sapiens
Database: OmniPath curated transcription factor targets

Targets, with the resources that list them (328):
- ABL1: ENCODE-proximal
- ACP4: ENCODE-proximal
- ACTB: ENCODE-proximal
- ACTG1: ENCODE-proximal
- ADARB1: ENCODE-proximal
- AFTPH: ENCODE-distal
- AIF1L: ENCODE-proximal
- AJM1: ENCODE-proximal
- AMN: ENCODE-proximal
- ANKRD30BL: ENCODE-proximal
- APP: ENCODE-distal
- ARHGDIA: ENCODE-proximal
- ARPC1A: ENCODE-distal
- ARVCF: ENCODE-proximal
- ASTL: ENCODE-proximal
- BCAS1: ENCODE-distal
- BCAS4: ENCODE-distal
- BCR: ENCODE-proximal
- C12orf57: ENCODE-proximal
- C16orf54 (chromosome 16 open reading frame 54): ENCODE-distal
- C22orf39: ENCODE-proximal
- C6orf47 (chromosome 6 open reading frame 47): ENCODE-proximal
- CACYBP: ENCODE-proximal
- CALML3: ENCODE-distal
- CALML5: ENCODE-distal
- CASP14: ENCODE-distal
- CBX3: ENCODE-proximal
- CBX5: ENCODE-proximal
- CCDC116: ENCODE-proximal
- CCDC144NL: ENCODE-proximal
- CCDC17: ENCODE-proximal
- CCDC85B: ENCODE-proximal
- CCN2: ENCODE-proximal
- CD37: ENCODE-distal
- CD68: ENCODE-proximal
- CD70: ENCODE-distal
- CD74: ENCODE-proximal
- CD79A: ENCODE-distal
- CDC45: ENCODE-proximal
- CEACAM21: ENCODE-distal
- CEACAM5: ENCODE-distal
- CEACAM6: ENCODE-distal
- CEP95: ENCODE-proximal
- CFAP251: ENCODE-distal
- CLDND1: ENCODE-proximal
- CLIC1 (CLIC family member 1): ENCODE-proximal
- CLP1: ENCODE-proximal
- CNFN: ENCODE-distal
- COMT (catechol-O-methyltransferase): ENCODE-proximal
- COPS6: ENCODE-proximal
- CORO1A: ENCODE-distal
- COX20: ENCODE-proximal
- CRKL: ENCODE-proximal
- CROCCP2: ENCODE-proximal
- CRYZL1 (crystallin zeta like 1): ENCODE-distal
- CTCF: CollecTRI, ExTRI, SIGNOR, TRRUST; PMID 21912613
- CYP1B1: ENCODE-distal
- DANCR: ENCODE-proximal
- DARS1: ENCODE-distal
- DDAH2: ENCODE-proximal
- DDIT3: ENCODE-proximal
- DDX5: ENCODE-proximal
- DENND1C: ENCODE-distal
- DGCR8: ENCODE-proximal
- DMKN: ENCODE-distal
- DUOX1: ENCODE-distal
- DUOXA1: ENCODE-distal
- DUSP2: ENCODE-proximal
- EBI3 (Epstein-Barr virus induced 3): ENCODE-distal
- EEF1A1: ENCODE-proximal
- EGFR: CollecTRI, ExTRI, TRRUST; PMID 17881446, 18367518
- EGR1: ENCODE-proximal
- EIF3G: ENCODE-proximal
- EIF4A1: ENCODE-proximal
- EIF4A2: ENCODE-proximal
- ENO1: ENCODE-proximal
- ENOPH1: ENCODE-proximal
- ERCC1: ENCODE-distal
- ETFB (electron transfer flavoprotein subunit beta): ENCODE-distal
- F2R: ENCODE-proximal
- FAHD2B (fumarylacetoacetate hydrolase domain containing 2B): ENCODE-distal
- FAM78A: ENCODE-proximal
- FANCA: ENCODE-distal
- FANK1: ENCODE-proximal
- FAT1 (FAT atypical cadherin 1): ENCODE-distal
- FBXL18: ENCODE-proximal
- FCER2: ENCODE-distal
- FCMR: ENCODE-proximal
- FIBCD1 (fibrinogen C domain containing 1): ENCODE-proximal
- FIBP: ENCODE-proximal
- FOSL1: ENCODE-proximal
- FXYD3: ENCODE-distal
- GAPDH: ENCODE-proximal
- GNA15: ENCODE-distal
- GNB1L: ENCODE-proximal
- GP1BB: ENCODE-proximal
- GP6: ENCODE-proximal
- GPANK1: ENCODE-proximal
- GPR132: ENCODE-distal
- GPR55: ENCODE-distal
- GRHL3: ENCODE-distal
- GSC: ENCODE-distal
- GSDMA: ENCODE-distal
- GSE1 (Gse1 coiled-coil protein): ENCODE-proximal
- GUCY2C (guanylate cyclase 2C): ENCODE-proximal
- H1-2: ENCODE-proximal
- H1-3: ENCODE-proximal
- H1-5: ENCODE-proximal
- H2AC12: ENCODE-proximal
- H2AC17: ENCODE-proximal
- H2AC20: ENCODE-proximal
- H2AC7: ENCODE-proximal
- H2BC11: ENCODE-proximal
- H2BC12: ENCODE-proximal
- H2BC17: ENCODE-proximal
- H2BC5: ENCODE-proximal
- H2BC6: ENCODE-proximal
- H3-3B: ENCODE-proximal
- H3C3: ENCODE-proximal
- H4C9: ENCODE-proximal
- HCST: ENCODE-distal
- HERC5: ENCODE-distal
- HIC1: ENCODE-proximal
- HIRA: ENCODE-proximal
- HMGA1 (high mobility group AT-hook 1): ENCODE-proximal
- HNRNPA1: ENCODE-proximal
- HNRNPA2B1: ENCODE-proximal
- HNRNPAB: ENCODE-proximal
- HNRNPDL: ENCODE-proximal
- HSH2D: ENCODE-distal
- HSP90AB1 (heat shock protein 90 alpha family class B member 1): ENCODE-proximal
- HSPA5: ENCODE-proximal
- HVCN1: ENCODE-distal
- IGFL1: ENCODE-distal
- IGFL3: ENCODE-distal
- IL12RB1: ENCODE-distal
- IL4I1: ENCODE-distal
- IRF2 (interferon regulatory factor 2): ENCODE-distal
- IRX4: ENCODE-distal
- ITGAL (integrin subunit alpha L): ENCODE-distal
- ITGAX: ENCODE-distal
- KIF2C: ENCODE-proximal
- KLC3: ENCODE-distal
- KLF6: ENCODE-distal
- KLK10: ENCODE-distal
- KLK11: ENCODE-distal
- KLK5: ENCODE-distal
- KLK6 (kallikrein related peptidase 6): ENCODE-distal
- KLK7: ENCODE-distal
- KLK8: ENCODE-distal
- KLK9: ENCODE-distal
- KRT1: ENCODE-distal
- KRT13: ENCODE-distal
- KRT14: ENCODE-distal
- KRT15 (keratin 15): ENCODE-distal
- KRT16: ENCODE-distal
- KRT19: ENCODE-distal
- KRT31 (keratin 31): ENCODE-distal
- KRT5: ENCODE-distal
- KRT6A: ENCODE-distal
- KRT6C: ENCODE-distal
- KRT75: ENCODE-distal
- KRTDAP: ENCODE-distal
- LAMC3: ENCODE-proximal
- LARP7: ENCODE-proximal
- LGALS7B: ENCODE-distal
- LILRB1: ENCODE-distal
- LIME1: ENCODE-proximal
- LIPC: ENCODE-distal
- LSR (lipolysis stimulated lipoprotein receptor): ENCODE-distal
- LYPD5: ENCODE-distal
- MAPK1: ENCODE-proximal
- MAT2A: ENCODE-proximal
- MBD6: ENCODE-proximal
- MCM7: ENCODE-proximal
- MDC1: ENCODE-proximal
- MOV10: ENCODE-proximal
- MPDU1: ENCODE-proximal
- MRPL40: ENCODE-proximal
- MSH4: ENCODE-proximal
- MTFR2: ENCODE-proximal
- MTRNR2L1: ENCODE-proximal
- MTRNR2L2: ENCODE-proximal
- MTRNR2L8: ENCODE-proximal
- MYB: CollecTRI, TRRUST; PMID 9694711
- MYH14: ENCODE-distal
- MYL2: ENCODE-distal
- MYL6: ENCODE-proximal
- NAPSA: ENCODE-distal
- NAT10: ENCODE-proximal
- NBPF1: ENCODE-proximal
- NDUFB10 (NADH:ubiquinone oxidoreductase subunit B10): ENCODE-proximal
- NEK6: ENCODE-proximal
- NEK8: ENCODE-proximal
- NFE2: ENCODE-proximal
- NFKB1: CollecTRI, ExTRI, TRRUST; PMID 11387332, 14573596, 24459141, 7896265
- NIBAN3: ENCODE-distal
- NKG7: ENCODE-distal
- NLE1: ENCODE-proximal
- NPAS4: ENCODE-proximal
- NPNT: ENCODE-distal
- NUDT8: ENCODE-proximal
- NUP214: ENCODE-proximal
- OAZ2: ENCODE-proximal
- OPTN: ENCODE-distal
- P2RY10: ENCODE-distal
- P2RY11: ENCODE-proximal
- P2RY8: ENCODE-distal
- P4HB: ENCODE-proximal
- PABPN1L: ENCODE-proximal
- PAIP2: ENCODE-proximal
- PARD6B: ENCODE-distal
- PDE4DIP: ENCODE-proximal
- PFN1 (profilin 1): ENCODE-proximal
- PHF19: ENCODE-proximal
- PHOSPHO1: ENCODE-proximal
- PI4KA (phosphatidylinositol 4-kinase alpha): ENCODE-proximal
- PLCG2: ENCODE-distal
- PMF1: ENCODE-proximal
- POLDIP3: ENCODE-proximal
- POLG2: ENCODE-proximal
- POLR1C: ENCODE-proximal
- POU2F2: ENCODE-distal
- PPAN (peter pan homolog): ENCODE-proximal
- PPIL2: ENCODE-proximal
- PPM1F: ENCODE-proximal
- PPM1K: ENCODE-distal
- PPP1R13B: ENCODE-distal
- PRAME: ENCODE-proximal
- PROM2: ENCODE-distal
- PRR7: ENCODE-proximal
- PTMA (prothymosin alpha): ENCODE-proximal
- PTPN6: ENCODE-proximal
- PYCARD (PYD and CARD domain containing): ENCODE-proximal
- QRFP: ENCODE-proximal
- RAB34: ENCODE-proximal
- RAB36: ENCODE-proximal
- RACK1: ENCODE-proximal
- RANBP1: ENCODE-proximal
- RASAL3: ENCODE-distal
- RBM4: ENCODE-proximal
- RCC1: ENCODE-proximal
- RELA: CollecTRI, TRRUST; PMID 7896265
- RFTN1: ENCODE-proximal
- RHD: ENCODE-distal
- RNF167: ENCODE-proximal
- ROMO1: ENCODE-proximal
- RPL13A (ribosomal protein L13a): ENCODE-proximal
- RPL23A: ENCODE-proximal
- RPL27A: ENCODE-proximal
- RPL36: ENCODE-proximal
- RPL37: ENCODE-proximal
- RPL38: ENCODE-proximal
- RPS11: ENCODE-proximal
- RPS12: ENCODE-proximal
- RPS2: ENCODE-proximal
- RPS6: ENCODE-proximal
- RPSA: ENCODE-proximal
- RSPH14: ENCODE-proximal
- RTL10: ENCODE-proximal
- RUNX3: ENCODE-distal, ENCODE-proximal
- SBSN: ENCODE-distal
- SCFD1: ENCODE-proximal
- SDF2L1 (stromal cell derived factor 2 like 1): ENCODE-proximal
- SDR42E1: ENCODE-distal
- SEPTIN5: ENCODE-proximal
- SHD: ENCODE-distal
- SLC16A14: ENCODE-distal
- SLC25A1: ENCODE-proximal
- SLC25A11: ENCODE-proximal
- SLC25A6: ENCODE-proximal
- SLC2A5: ENCODE-distal
- SLC35B2: ENCODE-proximal
- SLC3A2: ENCODE-proximal
- SLC52A2: ENCODE-proximal
- SNAP29: ENCODE-proximal
- SNAPC5: ENCODE-proximal
- SNHG12: ENCODE-proximal
- SNX5: ENCODE-proximal
- SP140: ENCODE-distal
- SPIB: ENCODE-distal
- SPN: ENCODE-distal
- SRCAP: ENCODE-distal
- SSTR1: ENCODE-proximal
- STX5: ENCODE-proximal
- SULT2A1: ENCODE-distal
- TAF12: ENCODE-proximal
- TANGO2: ENCODE-proximal
- TENT5B: ENCODE-proximal
- THAP7: ENCODE-proximal
- THSD4: ENCODE-distal
- TLCD1: ENCODE-proximal
- TLR7: ENCODE-distal
- TNFRSF6B: ENCODE-proximal
- TNS4: ENCODE-distal
- TOP3B (DNA topoisomerase III beta): ENCODE-proximal
- TP53AIP1 (tumor protein p53 regulated apoptosis inducing protein 1): ENCODE-distal
- TPM1: ENCODE-proximal
- TRAF3: ENCODE-distal
- TRAF4: ENCODE-proximal
- TRIM69: ENCODE-distal
- TRMT2A: ENCODE-proximal
- TSPO: ENCODE-distal
- TSPOAP1: ENCODE-proximal
- TUBA1C: ENCODE-proximal
- TUBB: ENCODE-proximal
- TXNIP: ENCODE-proximal
- TXNRD2: ENCODE-proximal
- UBE2L3: ENCODE-proximal
- UFD1 (ubiquitin recognition factor in ER associated degradation 1): ENCODE-proximal
- UNC45B: ENCODE-proximal
- UNK: ENCODE-proximal
- VEZF1: ENCODE-proximal
- WDR74: ENCODE-proximal
- XG: ENCODE-distal
- YDJC (YdjC chitooligosaccharide deacetylase homolog): ENCODE-proximal
- YPEL1: ENCODE-proximal
- YPEL4: ENCODE-proximal
- ZBTB37: ENCODE-proximal
- ZCCHC7: ENCODE-distal
- ZDHHC8: ENCODE-proximal
- ZFP36L1: ENCODE-proximal
- ZGRF1 (zinc finger GRF-type containing 1): ENCODE-proximal
- ZNF280A: ENCODE-proximal
- ZNF280B: ENCODE-proximal
- ZNF587 (zinc finger protein 587): ENCODE-proximal
- ZNF595: ENCODE-proximal
- ZNF718: ENCODE-proximal
